Compound: ent-2alpha-Hydroxyisokaurene
KEGG compound C20146
Also called: ent-Isokauren-2beta-ol

## Properties
Formula: C20H32O
Exact mass: 288.2453
Mol weight: 288.47

## Reactions
ent-Isokaurene + Oxygen + [Reduced NADPH---hemoprotein reductase] <=> ent-2alpha-Hydroxyisokaurene + H2O + [Oxidized NADPH---hemoprotein reductase] (R09861, EC 1.14.14.76, 1.14.13.143)
ent-2alpha-Hydroxyisokaurene + Oxygen + [Reduced NADPH---hemoprotein reductase] <=> ent-2alpha,3alpha-Dihydroxyisokaurene + H2O + [Oxidized NADPH---hemoprotein reductase] (R11978, EC 1.14.14.76)

## Pathways
Diterpenoid biosynthesis (map00904)
Biosynthesis of secondary metabolites (map01110)

## Cross-references
PubChem: 135626606
